GMP biosynthesis via salvage pathway in Escherichia coli O6:K15:H31 (strain 536 / UPEC)

Class: Purine metabolism

Sub-pathway: GMP from guanine
Step 1 of 1: Xanthine-guanine phosphoribosyltransferase, gene gpt (ECP_0267), UniProt Q0TL78, EC 2.4.2.-, 2.4.2.22
  guanine + 5-phospho-alpha-D-ribose 1-diphosphate => GMP + diphosphate [RHEA:25424]
  xanthine + 5-phospho-alpha-D-ribose 1-diphosphate => XMP + diphosphate [RHEA:10800]
  hypoxanthine + 5-phospho-alpha-D-ribose 1-diphosphate => IMP + diphosphate [RHEA:17973]
  Cofactors: Mg(2+)
  Location: Cell inner membrane; Peripheral membrane protein
  Evidence for the pathway: by sequence model
